MNXR198738: gibberellin A9 O-methyltransferase

Reaction: S-adenosyl-L-homocysteine (MNXM1102167) + O-methyl gibberellin A9 (MNXM1107950) + H(+) (MNXM1) = S-adenosyl-L-methionine (MNXM1363767) + Gibberellin A9 (MNXM1364193)
Mass and charge balanced.
Compounds:
- S-adenosyl-L-homocysteine (MNXM1102167; chebi:57856), C14H20N6O5S, charge 0, SMILES NC1=NC=NC2=C1N=CN2[C@@H]1O[C@H](CSCC[C@H]([NH3+])C(=O)[O-])[C@@H](O)[C@H]1O
- O-methyl gibberellin A9 (MNXM1107950; chebi:73256), C20H26O4, charge 0, SMILES C=C1C[C@]23C[C@H]1CC[C@H]2[C@@]12CCC[C@@](C)(C(=O)O1)[C@H]2[C@@H]3C(=O)OC
- H(+) (MNXM1; mnx:PROTON), H, charge 1, SMILES [H+]
- S-adenosyl-L-methionine (MNXM1363767; chebi:59789), C15H23N6O5S, charge 1, SMILES C[S+](CC[C@H]([NH3+])C(=O)[O-])C[C@H]1O[C@@H](N2C=NC3=C2N=CN=C3N)[C@H](O)[C@@H]1O
- Gibberellin A9 (MNXM1364193; keggC:C11863), C19H24O4, charge 0, SMILES C=C1C[C@]23C[C@H]1CC[C@H]2[C@@]12CCC[C@](C)(C(=O)O1)[C@H]2[C@@H]3C(=O)O
EC numbers: 2.1.1.275 (gibberellin A9 O-methyltransferase)

The same reaction in each source database:
- MetaCyc RXN-11358: S-adenosyl-L-methionine + gibberellin A9 => methyl gibberellin A9 + S-adenosyl-L-homocysteine
